Stress fiber
Organism: Homo sapiens
Source: UniProt location, location

Members (28):
ACTN4, AFAP1, AFAP1L1, ASB2, CALD1, CORO1B, CTTNBP2NL, DCTN4, DIXDC1, DST, EVL, FAM107A, FBLIM1, FERMT2, FLNB, FSCN1, GAS2, GAS2L1, GAS2L2, LIMA1, LIMCH1, LUZP1, MYLK, PPP1R12A, PPP1R12B, PPP1R12C, RAI14, SPEF1